Reaction: CMP (MNXM1103302) + a ganglioside GM1b (MNXM164457) = CMP-N-acetyl-beta-neuraminate (MNXM1103953) + a ganglioside GA1 (d18:1(4E)) (MNXM1104127)
Not balanced or not checked.
Compounds:
- CMP (MNXM1103302; chebi:60377), C9H12N3O8P, charge -2, SMILES NC1=NC(=O)N([C@@H]2O[C@H](COP(=O)([O-])[O-])[C@@H](O)[C@H]2O)C=C1
- a ganglioside GM1b (MNXM164457; metacycM:Ganglioside-GM1b), C56H95N3O31*, charge -1, SMILES [*]C(=O)N[C@@H](CO[C@@H]1O[C@H](CO)[C@@H](O[C@@H]2O[C@H](CO)[C@H](O[C@@H]3O[C@H](CO)[C@H](O)[C@H](O[C@@H]4O[C@H](CO)[C@H](O)[C@H](O[C@]5(C(=O)[O-])C[C@H](O)[C@@H](NC(C)=O)C([C@H](O)[C@H](O)CO)O5)[C@H]4O)[C@H]3NC(C)=O)[C@H](O)[C@H]2O)[C@H](O)[C@H]1O)[C@H](O)/C=C/CCCCCCCCCCCCC
- CMP-N-acetyl-beta-neuraminate (MNXM1103953; chebi:57812), C20H29N4O16P, charge -2, SMILES CC(=O)N[C@H]1[C@H]([C@H](O)[C@H](O)CO)O[C@](OP(=O)([O-])OC[C@H]2O[C@@H](N3C=CC(N)=NC3=O)[C@H](O)[C@@H]2O)(C(=O)[O-])C[C@@H]1O
- a ganglioside GA1 (d18:1(4E)) (MNXM1104127; chebi:27938), C45H79N2O23*, charge 0, SMILES [*]C(=O)N[C@@H](CO[C@@H]1O[C@H](CO)[C@@H](O[C@@H]2O[C@H](CO)[C@H](O[C@@H]3O[C@H](CO)[C@H](O)[C@H](O[C@@H]4O[C@H](CO)[C@H](O)[C@H](O)[C@H]4O)[C@H]3NC(C)=O)[C@H](O)[C@H]2O)[C@H](O)[C@H]1O)[C@H](O)/C=C/CCCCCCCCCCCCC

The same reaction in each source database:
- MetaCyc: CMP-N-acetyl-beta-neuraminate + a ganglioside GA1 => a ganglioside GM1b + CMP + H+
- ModelSEED: CMP-N-acetylneuraminate + CPD-19631 = CMP + H+ + Ganglioside-GM1b

Names: beta-galactoside alpha-2,3-sialyltransferase
EC numbers: 2.4.3.4 (beta-galactoside alpha-2,3-sialyltransferase)
Source identifiers: MetaCyc RXN-18287, ModelSEED rxn45548
MetaNetX MNXR121569
